# BirA regulon

Organism: Listeria welshimeri serovar 6b str. SLCC5334
Source: RegPrecise 3
Regulator type: Transcription factor
Regulation mode: repressor
Size: 1 genes in 1 operons
Method: comparative genomics reconstruction; positions are relative to the first gene's start codon

Regulated operons:
- bioY. Site: ATGTTAAC-(15)-GTTTACAT at -48 (score 9.3). Genes: bioY (lwe0568): Substrate-specific component BioY of biotin ECF transporter.

Biological process: Biotin biosynthesis
Effector: Biotin
Regulator family: BirA
Regulator locus tag: lwe1923
Regulog: BirA - Listeriaceae
